Phospholipid metabolism in Paraburkholderia xenovorans (strain LB400)

Class: Lipid metabolism

Member: Phosphate acyltransferase, gene plsX (Bxeno_A3337), UniProt Q13VL4, EC 2.3.1.274
  a fatty acyl-[ACP] + phosphate = an acyl phosphate + holo-[ACP] [RHEA:42292]
  Location: Cytoplasm
  Function: Catalyzes the reversible formation of acyl-phosphate (acyl-PO(4)) from acyl-[acyl-carrier-protein] (acyl-ACP). This enzyme utilizes acyl-ACP as fatty acyl donor, but not acyl-CoA.
  Evidence for the pathway: by sequence model
Member: Glycerol-3-phosphate acyltransferase, gene plsY (Bxeno_A3643), UniProt Q13UQ8, EC 2.3.1.275
  an acyl phosphate + sn-glycerol 3-phosphate = a 1-acyl-sn-glycero-3-phosphate + phosphate [RHEA:34075]
  Location: Cell inner membrane; Multi-pass membrane protein
  Evidence for the pathway: by sequence model
